Ornithine carbamoyltransferase (gene ARGF, UniProt P59778, HMDBP12581); also called OTCase

Organism: Bifidobacterium longum NCC2705
EC: 2.1.3.3
Specific function: Reversibly catalyzes the transfer of the carbamoyl group from carbamoyl phosphate (CP) to the N(epsilon) atom of ornithine (ORN) to produce L-citrulline.
Domains: OTCace (PF00185), OTCace_N (PF02729)

Pathways
Arginine biosynthesis (map00220); Biosynthesis of amino acids (map01230); Biosynthesis of secondary metabolites (map01110); L-arginine biosynthesis

Associated metabolites
Carbamoyl

Gene Ontology
Biological process: arginine biosynthetic process
Cellular component: cytoplasm
Molecular function: amino acid binding; ornithine carbamoyltransferase activity

References
PMID 12381787